Reaction: NADP+ + (S)-(+)-1,2,3,4-Tetrahydro-1-naphthol <-> H+ + NADPH + (S)-(+)-2,3,4-Trihydro-1-naphtone (SABIO-RK)

Rattus norvegicus: 3(or 17)beta-hydroxysteroid dehydrogenase (EC 1.1.1.51), Akr1c12 (Q2MHD9). Source: Molecular cloning of a novel type of rat cytoplasmic 17beta-hydroxysteroid dehydrogenase distinct from the type 5 isozyme (PMID 16788056).
  NADP+ + (S)-(+)-1,2,3,4-Tetrahydro-1-naphthol => H+ + NADPH + (S)-(+)-2,3,4-Trihydro-1-naphtone; tissue liver; inhibited by NADH; IC50(NADH) 1e-05 M, concentration(NADP+) 0.00025 M, concentration((S)-(+)-1,2,3,4-Tetrahydro-1-naphthol) 0.001 M
  (S)-(+)-1,2,3,4-Tetrahydro-1-naphthol + NADP+ => NADPH + (S)-(+)-2,3,4-Trihydro-1-naphtone + H+; tissue liver; IC50(NADPH) 9e-05 M, concentration(NADP+) 0.00025 M, concentration((S)-(+)-1,2,3,4-Tetrahydro-1-naphthol) 0.001 M
  NADP+ + (S)-(+)-1,2,3,4-Tetrahydro-1-naphthol => H+ + NADPH + (S)-(+)-2,3,4-Trihydro-1-naphtone; tissue liver; rate law Michaelis-Menten; recombinant; pH 7.4, 25 °C; concentration(NADP+) 0.00025 M, Km((S)-(+)-1,2,3,4-Tetrahydro-1-naphthol) 0.00053 M
Rattus norvegicus: estradiol 17beta-dehydrogenase (EC 1.1.1.62), Akr1c1 (Q3MHS3). Source: Molecular cloning of a novel type of rat cytoplasmic 17beta-hydroxysteroid dehydrogenase distinct from the type 5 isozyme (PMID 16788056).
  NADP+ + (S)-(+)-1,2,3,4-Tetrahydro-1-naphthol => H+ + (S)-(+)-2,3,4-Trihydro-1-naphtone + NADPH; tissue liver; rate law Michaelis-Menten; recombinant; pH 7.4, 25 °C; concentration((S)-(+)-1,2,3,4-Tetrahydro-1-naphthol) 0.001 M, kcat 0.008333 s^-1, concentration(NADP+) 0.001 M